Pathway: methylamine degradation
Organism: Methylobacillus flagellatus (strain ATCC 51484 / DSM 6875 / VKM B-1610 / KT)

Class: One-carbon metabolism

Member: Azurin, gene azu (Mfla_0556), UniProt Q50400
  Location: Periplasm
  Function: Probable electron acceptor for methylamine dehydrogenase.
Member: Methylamine utilization protein MauD, gene mauD (Mfla_0550), UniProt Q50416
  Location: Membrane; Single-pass membrane protein
  Function: May be specifically involved in the processing, transport, and/or maturation of the MADH beta-subunit.
Member: Methylamine utilization protein MauE, gene mauE (Mfla_0549), UniProt Q50414
  Location: Cell membrane; Multi-pass membrane protein
  Function: May be specifically involved in the processing, transport, and/or maturation of the MADH beta-subunit.
Member: Methylamine utilization protein MauF, gene mauF (Mfla_0547), UniProt Q50418
  Location: Cell membrane; Multi-pass membrane protein
Member: Methylamine utilization protein MauG, gene mauG (Mfla_0552), UniProt Q50426, EC 1.-.-.-
  Location: Periplasm
  Function: Involved in methylamine metabolism. Essential for the maturation of the beta subunit of MADH, presumably via a step in the biosynthesis of tryptophan tryptophylquinone (TTQ), the cofactor of MADH.
Member: Methylamine utilization protein MauL, gene mauL (Mfla_0553), UniProt Q50422
  Function: Probably involved in TTQ prosthetic group biosynthesis.
Member: Methylamine utilization ferredoxin-type protein MauM, gene mauM (Mfla_0554), UniProt Q50423
  Function: Involved in electron transfer.
Member: Methylamine utilization ferredoxin-type protein MauN, gene mauN (Mfla_0555), UniProt Q50428
  Function: Involved in electron transfer.

Sub-pathway: formaldehyde from methylamine
Step 1 of 1: Methylamine dehydrogenase light chain, gene mauA (Mfla_0551), UniProt Q50425, EC 1.4.9.1
  2 oxidized [amicyanin] + methylamine + H2O = 2 reduced [amicyanin] + formaldehyde + NH4(+) + 2 H(+) [RHEA:30207]
  Cofactors: tryptophan tryptophylquinone residue
  Location: Periplasm
  Function: Methylamine dehydrogenase carries out the oxidation of methylamine. Electrons are passed from methylamine dehydrogenase to amicyanin.
